Participants:
- a globoside GalGb4Cer [β-D-Gal-(1→3)-β-D-GalNAc-(1→3)-α-D-Gal-(1→4)-β-D-Gal-(1→4)-β-D-Glc-(1↔1')-Cer]: CHEBI:140691; formula C36H60N2O28R2, charge 0; SMILES [1*][C@@H](O)[C@H](CO[C@@H]1O[C@H](CO)[C@@H](O[C@@H]2O[C@H](CO)[C@H](O[C@H]3O[C@H](CO)[C@H](O)[C@H](O[C@@H]4O[C@H](CO)[C@H](O)[C@H](O[C@@H]5O[C@H](CO)[C@H](O)[C@H](O)[C@H]5O)[C@H]4NC(C)=O)[C@H]3O)[C@H](O)[C@H]2O)[C@H](O)[C@H]1O)NC([2*])=O
- UDP-N-acetyl-alpha-D-glucosamine [UDP-N-acetyl-α-D-glucosamine(2−)]: CHEBI:57705; formula C17H25N3O17P2, charge -2; SMILES CC(=O)N[C@H]1[C@@H](OP(=O)([O-])OP(=O)([O-])OC[C@H]2O[C@@H](n3ccc(=O)[nH]c3=O)[C@H](O)[C@@H]2O)O[C@H](CO)[C@@H](O)[C@@H]1O
- a globoside GlcNAc-(beta1->6)-GalGb4Cer [β-D-Gal-(1→3)-[β-D-GlcNAc-(1→6)]-β-D-GalNAc-(1→3)-α-D-Gal-(1→4)-β-D-Gal-(1→4)-β-D-Glc-(1↔1')-Cer]: CHEBI:140702; formula C44H73N3O33R2, charge 0; SMILES [1*][C@@H](O)[C@H](CO[C@@H]1O[C@H](CO)[C@@H](O[C@@H]2O[C@H](CO)[C@H](O[C@H]3O[C@H](CO)[C@H](O)[C@H](O[C@@H]4O[C@H](CO[C@@H]5O[C@H](CO)[C@@H](O)[C@H](O)[C@H]5NC(C)=O)[C@H](O)[C@H](O[C@@H]5O[C@H](CO)[C@H](O)[C@H](O)[C@H]5O)[C@H]4NC(C)=O)[C@H]3O)[C@H](O)[C@H]2O)[C@H](O)[C@H]1O)NC([2*])=O
- UDP [UDP(3−)]: CHEBI:58223; formula C9H11N2O12P2, charge -3; SMILES O=c1ccn([C@@H]2O[C@H](COP(=O)([O-])OP(=O)([O-])[O-])[C@@H](O)[C@H]2O)c(=O)[nH]1
- H(+) [hydron]: CHEBI:15378; formula H, charge 1; SMILES [H+]
Reaction SMILES (left to right): [1*][C@@H](O)[C@H](CO[C@@H]1O[C@H](CO)[C@@H](O[C@@H]2O[C@H](CO)[C@H](O[C@H]3O[C@H](CO)[C@H](O)[C@H](O[C@@H]4O[C@H](CO)[C@H](O)[C@H](O[C@@H]5O[C@H](CO)[C@H](O)[C@H](O)[C@H]5O)[C@H]4NC(C)=O)[C@H]3O)[C@H](O)[C@H]2O)[C@H](O)[C@H]1O)NC([2*])=O.CC(=O)N[C@H]1[C@@H](OP(=O)([O-])OP(=O)([O-])OC[C@H]2O[C@@H](N3C=CC(=O)NC3=O)[C@H](O)[C@@H]2O)O[C@H](CO)[C@@H](O)[C@@H]1O>>[1*][C@@H](O)[C@H](CO[C@@H]1O[C@H](CO)[C@@H](O[C@@H]2O[C@H](CO)[C@H](O[C@H]3O[C@H](CO)[C@H](O)[C@H](O[C@@H]4O[C@H](CO[C@@H]5O[C@H](CO)[C@@H](O)[C@H](O)[C@H]5NC(C)=O)[C@H](O)[C@H](O[C@@H]5O[C@H](CO)[C@H](O)[C@H](O)[C@H]5O)[C@H]4NC(C)=O)[C@H]3O)[C@H](O)[C@H]2O)[C@H](O)[C@H]1O)NC([2*])=O.O=C1C=CN([C@@H]2O[C@H](COP(=O)([O-])OP(=O)([O-])[O-])[C@@H](O)[C@H]2O)C(=O)N1.[H+]
Status: approved, chemically balanced.

Enzymes curated in Swiss-Prot (3 proteins, 3 organisms):
- Mus musculus (Mouse): Gcnt1, Beta-1,3-galactosyl-O-glycosyl-glycoprotein beta-1,6-N-acetylglucosaminyltransferase (Q09324; physiological direction left-to-right; experimental; PMID:7983056)
- Bos taurus (Bovine): GCNT1, Beta-1,3-galactosyl-O-glycosyl-glycoprotein beta-1,6-N-acetylglucosaminyltransferase (Q92180; physiological direction left-to-right; by similarity)
- Homo sapiens (Human): GCNT1, Beta-1,3-galactosyl-O-glycosyl-glycoprotein beta-1,6-N-acetylglucosaminyltransferase (Q02742; physiological direction left-to-right; by similarity)

Literature: PMID:2146256, PMID:7983056

These participants make up RHEA:56900: a globoside GalGb4Cer + UDP-N-acetyl-alpha-D-glucosamine = a globoside GlcNAc-(beta1->6)-GalGb4Cer + UDP + H(+)
General form of 1 reaction(s):
- a globoside GalGb4Cer (d18:1(4E)) + UDP-N-acetyl-alpha-D-glucosamine = a globoside GlcNAc-GalGb4Cer (d18:1(4E)) + UDP + H(+) (RHEA:77667)
